RHEA:22504: quercetin-3-sulfate 3'-sulfotransferase

Enzyme classification: EC 2.8.2.26, quercetin-3-sulfate 3'-sulfotransferase
Equation: quercetin 3-sulfate + 3'-phosphoadenylyl sulfate = quercetin 3,3'-bissulfate + adenosine 3',5'-bisphosphate + H(+)
Left side:
- quercetin 3-sulfate [quercetin 3-sulfate(2−)]: CHEBI:58254; formula C15H8O10S, charge -2; SMILES O=c1c(OS(=O)(=O)[O-])c(-c2ccc(O)c(O)c2)oc2cc([O-])cc(O)c12
- 3'-phosphoadenylyl sulfate [3'-phosphonato-5'-adenylyl sulfate(4−)]: CHEBI:58339; formula C10H11N5O13P2S, charge -4; SMILES Nc1ncnc2c1ncn2[C@@H]1O[C@H](COP(=O)([O-])OS(=O)(=O)[O-])[C@@H](OP(=O)([O-])[O-])[C@H]1O
Right side:
- quercetin 3,3'-bissulfate [quercetin 3,3'-bissulfate(3−)]: CHEBI:58305; formula C15H7O13S2, charge -3; SMILES O=c1c(OS(=O)(=O)[O-])c(-c2ccc(O)c(OS(=O)(=O)[O-])c2)oc2cc([O-])cc(O)c12
- adenosine 3',5'-bisphosphate [adenosine 3',5'-bismonophosphate(4−)]: CHEBI:58343; formula C10H11N5O10P2, charge -4; SMILES Nc1ncnc2c1ncn2[C@@H]1O[C@H](COP(=O)([O-])[O-])[C@@H](OP(=O)([O-])[O-])[C@H]1O
- H(+) [hydron]: CHEBI:15378; formula H, charge 1; SMILES [H+]
Reaction SMILES (left to right): O=C1C2=C(O)C=C([O-])C=C2O/C(C2=CC(O)=C(O)C=C2)=C\1OS(=O)(=O)[O-].NC1=NC=NC2=C1N=CN2[C@@H]1O[C@H](COP(=O)([O-])OS(=O)(=O)[O-])[C@@H](OP(=O)([O-])[O-])[C@H]1O>>O=C1C2=C(C=C([O-])C=C2O)O/C(C2=CC=C(O)C(OS(=O)(=O)[O-])=C2)=C\1OS(=O)(=O)[O-].NC1=NC=NC2=C1N=CN2[C@@H]1O[C@H](COP(=O)([O-])[O-])[C@@H](OP(=O)([O-])[O-])[C@H]1O.[H+]
Status: approved, chemically balanced.
Gene Ontology function: GO:0047365 quercetin-3-sulfate 3'-sulfotransferase activity
Cross-references: MetaCyc 2.8.2.26-RXN; KEGG R02632

Literature: PMID:16666908
